Pathway figure: Metabolic pathway of sphingosine 1-phosphate (S1P) biosynthesis
Paper: Lipid mediators in the regulation of endothelial barriers. Pratap Karki, et al. Tissue Barriers. 2018;6(1):e1385573. PMC5823549, F3
Possible Homo sapiens genes, matched automatically to the figure's text: MBTPS1
